Ortholog: phosphatidylserine decarboxylase
KEGG ortholog K01613
Symbol: psd, PISD
EC: 4.1.1.65

[Reactions catalysed]
* Phosphatidylserine <=> Phosphatidylethanolamine + CO2 (R02055)

[Pathways]
* Glycerophospholipid metabolism (map00564)
* Metabolic pathways (map01100)
* Biosynthesis of secondary metabolites (map01110)

[Modules]
* Phosphatidylethanolamine (PE) biosynthesis, PA => PS => PE (M00093)

[Diseases]
* Liberfarb syndrome (H02780)

[Functional classification]
* Enzymes > 4. Lyases > 4.1  Carbon-carbon lyases > 4.1.1  Carboxy-lyases > 4.1.1.65  phosphatidylserine decarboxylase

[Genes in model organisms]
* Homo sapiens (human): PISD
* Mus musculus (house mouse): Pisd
* Drosophila melanogaster (fruit fly): Pisd
* Caenorhabditis elegans (nematode): psd-1
* Saccharomyces cerevisiae (budding yeast): PSD2, PSD1
* Arabidopsis thaliana (thale cress): PSD1, PSD3, PSD2
* Escherichia coli K-12 MG1655: psd
* Bacillus subtilis subsp. subtilis 168: psd
* Rattus norvegicus (rat): Pisd
* Danio rerio (zebrafish): pisd
* Schizosaccharomyces pombe (fission yeast): psd1, psd2, psd3
* Oryza sativa japonica (Japanese rice): PSD2, PSD1
* Mycobacterium tuberculosis H37Rv: psd
* Pseudomonas aeruginosa PAO1: psd

[Cross-references]
* COG: COG0688
* GO: 0004609

[References]
* Li QX and Dowhan W. Structural characterization of Escherichia coli phosphatidylserine decarboxylase. J Biol Chem 263:11516-22 (1988) PMID:3042771
* Satre M and Kennedy EP. Identification of bound pyruvate essential for the activity of phosphatidylserine decarboxylase of Escherichia coli. J Biol Chem 253:479-83 (1978) PMID:338609
